Possible Homo sapiens genes, matched automatically to the figure's text: SHH, SMO, SUFU

Caption: These inhibitors target different components of Hh signaling, including Shh, SMO, and GLI1. These encompass natural compounds, their chemical derivatives, a monoclonal antibody, and chemicals identified from screening libraries.
Paper: Gastric cancer and Hedgehog signaling pathway: emerging new paradigms. Adamu Ishaku Akyala, et al. Genes Cancer. 2018 Jan;9(1-2):1-10. PMC5931255, F2
Pathway figure: Hedgehog signaling pathway inhibitors
